Organism: Pseudomonas aeruginosa UCBPP-PA14
EC: 2.5.1.61

Reactions catalysed:
4 Porphobilinogen + Water => 4 Ammonium + Hydroxymethylbilane

Function:
Tetrapolymerization of the monopyrrole PBG into the hydroxymethylbilane pre-uroporphyrinogen in several discrete steps.

Enzyme or complex: hydroxymethylbilane synthase (Porphobilinogen deaminase, hemC, UniProt Q02EA3)